Organism: Escherichia coli K-12
Assembly: Heteropentamer

Components:
- potI (Putrescine transport system permease protein PotI, UniProt P0AFL1), 1 copy
- potF (Putrescine-binding periplasmic protein PotF, UniProt P31133), 1 copy
- potG (Putrescine transport ATP-binding protein PotG, UniProt P31134), 2 copies
- potH (Putrescine transport system permease protein PotH, UniProt P31135), 1 copy

Ligands: Putresceine (CHEBI:17148 )
EC: 7.6.2.16
Rhea reactions: RHEA:29995
Evidence: biological system reconstruction evidence based on inference from background scientific knowledge used in manual assertion (ECO:0005547)
References: PMID 18634750, PMID 11421274

Complex: Putrescine ABC transporter complex
Complex Portal accession: CPX-4384
Also called: potFGHI complex

High affinity putrescine importer, a polycation that interacts with negatively charged molecules such as DNA, RNA and proteins that plays a role in stress response. Member of the ATP-binding cassette (ABC) superfamily of transporters, prokaryote-type (PK-type) subfamily.

Properties: ATP-binding cassette (ABC) transporters are integral membrane proteins that actively transport molecules across the lipid membrane against a concentration gradient, using the energy derived from the hydrolysis of ATP. ABC transporters are composed of two transmembrane domains (TMDs) which are the integral membrane proteins and two nucleotide binding domain (NBDs) proteins associated with the TMDs on one side of the membrane. The TMDs form the transport channel and consist of several membrane-spanning alpha-helices. The NBDs bind and hydrolyse ATP. ATP binding induces conformational changes in the NBDs, forcing them into closer contact and forming the characteristic nucleotide sandwich dimer. This then causes a conformational change in the TMDs which results in the opening of the transport channel. The PK-type ABC transporters are importers that require additional periplasmic binding proteins to recruit substrates from the extracellular space and deliver them to the core transporter. Typically each component in PK-type ABC transporters is a separate protein, arising from an individual gene in an operon coding for the complete transporter.

Gene Ontology: ATPase-coupled putrescine transmembrane transporter activity (GO:0015594); ATP binding (GO:0005524); putrescine transport (GO:0015847); ATPase activity (GO:0016887); ATP-binding cassette (ABC) transporter complex, substrate-binding subunit-containing (GO:0055052); membrane (GO:0016020)